RHEA:17073: cortisol O-acetyltransferase

Enzyme classification: EC 2.3.1.27, cortisol O-acetyltransferase
Equation: cortisol + acetyl-CoA = cortisol 21-acetate + CoA
Left side:
- cortisol: CHEBI:17650; formula C21H30O5, charge 0; SMILES C[C@]12CCC(=O)C=C1CC[C@@H]1[C@@H]2[C@@H](O)C[C@@]2(C)[C@H]1CC[C@]2(O)C(=O)CO
- acetyl-CoA [acetyl-CoA(4−)]: CHEBI:57288; formula C23H34N7O17P3S, charge -4; SMILES CC(=O)SCCNC(=O)CCNC(=O)[C@H](O)C(C)(C)COP(=O)([O-])OP(=O)([O-])OC[C@H]1O[C@@H](n2cnc3c(N)ncnc32)[C@H](O)[C@@H]1OP(=O)([O-])[O-]
Right side:
- cortisol 21-acetate: CHEBI:17609; formula C23H32O6, charge 0; SMILES CC(=O)OCC(=O)[C@@]1(O)CC[C@H]2[C@@H]3CCC4=CC(=O)CC[C@]4(C)[C@H]3[C@@H](O)C[C@@]21C
- CoA [coenzyme A(4−)]: CHEBI:57287; formula C21H32N7O16P3S, charge -4; SMILES CC(C)(COP(=O)([O-])OP(=O)([O-])OC[C@H]1O[C@@H](n2cnc3c(N)ncnc32)[C@H](O)[C@@H]1OP(=O)([O-])[O-])[C@@H](O)C(=O)NCCC(=O)NCCS
Reaction SMILES (left to right): [H][C@@]12CC[C@](O)(C(=O)CO)[C@@]1(C)C[C@H](O)[C@@]1([H])[C@@]2([H])CCC2=CC(=O)CC[C@@]21C.CC(=O)SCCNC(=O)CCNC(=O)[C@H](O)C(C)(C)COP(=O)([O-])OP(=O)([O-])OC[C@H]1O[C@@H](N2C=NC3=C2N=CN=C3N)[C@H](O)[C@@H]1OP(=O)([O-])[O-]>>[H][C@@]12CC[C@](O)(C(=O)COC(C)=O)[C@@]1(C)C[C@H](O)[C@@]1([H])[C@@]2([H])CCC2=CC(=O)CC[C@@]21C.CC(C)(COP(=O)([O-])OP(=O)([O-])OC[C@H]1O[C@@H](N2C=NC3=C2N=CN=C3N)[C@H](O)[C@@H]1OP(=O)([O-])[O-])[C@@H](O)C(=O)NCCC(=O)NCCS
Status: approved, chemically balanced.
Gene Ontology function: GO:0047784 cortisol O-acetyltransferase activity
Cross-references: MetaCyc CORTISOL-O-ACETYLTRANSFERASE-RXN; KEGG R02837

Literature: PMID:4971640
